Polypeptide chain elongation in Bacteroides fragilis (strain ATCC 25285 / DSM 2151 / CCUG 4856 / JCM 11019 / LMG 10263 / NCTC 9343 / Onslow / VPI 2553 / EN-2)

Class: Protein biosynthesis

Member: Elongation factor P, gene efp (BF0431), UniProt Q5LI35
  Location: Cytoplasm
  Function: Involved in peptide bond synthesis. Stimulates efficient translation and peptide-bond synthesis on native or reconstituted 70S ribosomes in vitro. Probably functions indirectly by altering the affinity of the ribosome for aminoacyl-tRNA, thus increasing their reactivity as acceptors for peptidyl transferase.
  Evidence for the pathway: by sequence model
